# NCOA3 (nuclear receptor coactivator 3)

Organism: Homo sapiens
Source: OmniPath curated transcription factor targets

Targets, with the resources that list them (8):
- OXT (oxytocin/neurophysin I prepropeptide): PAZAR; PMID 11574541
- MMP10 (matrix metallopeptidase 10): CollecTRI, DoRothEA, GEREDB, TRRUST; PMID 18162290
- EPO (erythropoietin): CollecTRI, DoRothEA, ExTRI, TRRUST; PMID 20368990
- ERBB2 (erb-b2 receptor tyrosine kinase 2): CollecTRI, DoRothEA, ExTRI, TRRUST; PMID 10991938, 19005469
- BRCA1 (BRCA1 DNA repair associated): CollecTRI, DoRothEA, ExTRI, TRRUST; PMID 21914189
- PLAC1 (placenta associated 1): CollecTRI, DoRothEA, ExTRI, TRRUST; PMID 24304549
- BCL2 (BCL2 apoptosis regulator): CollecTRI, DoRothEA, KEGG, TRRUST; PMID 22213475
- MMP7 (matrix metallopeptidase 7): CollecTRI, DoRothEA, GEREDB, TRRUST; PMID 18162290
